Pathway: phospholipid metabolism
Organism: Endomicrobium trichonymphae

Class: Lipid metabolism

Member: Phosphate acyltransferase, gene plsX (TGRD_605), UniProt B1H0Q6, EC 2.3.1.274
  a fatty acyl-[ACP] + phosphate = an acyl phosphate + holo-[ACP] [RHEA:42292]
  Location: Cytoplasm
  Evidence for the pathway: by sequence model
Member: Glycerol-3-phosphate acyltransferase, gene plsY (TGRD_143), UniProt B1GZE4, EC 2.3.1.275
  an acyl phosphate + sn-glycerol 3-phosphate = a 1-acyl-sn-glycero-3-phosphate + phosphate [RHEA:34075]
  Location: Cell inner membrane; Multi-pass membrane protein
  Evidence for the pathway: by sequence model
